D-glycero-alpha-D-manno-Heptose 1,7-bisphosphate (cpd21119) in ModelSEED biochemistry

formula C7H12O13P2, charge -4, mass 370.0; SMILES O=P([O-])([O-])OC[C@@H](O)[C@H]1O[C@H](OP(=O)([O-])[O-])[C@@H](O)[C@@H](O)[C@@H]1O; InChIKey LMTGTTLGDUACSJ-ZUHYCWGWSA-J

Synonyms: (5R)-5-[(1R)-1-hydroxy-2-(phosphonatooxy)ethyl]-1-O-phosphonato-alpha-D-lyxopyranose; D-alpha-D-heptose-1,7-bisphosphate; D-glycero-alpha-D-manno-heptose 1,7-PP

KEGG C19879; MetaCyc CPD-12334; ChEBI 60207

Formed in:
- ATP + D-glycero-alpha-D-manno-Heptose 7-phosphate <=> ADP + H+ + D-glycero-alpha-D-manno-Heptose 1,7-bisphosphate (rxn16612, EC 2.7.1.168)
- ATP + D-ALPHABETA-D-HEPTOSE-7-PHOSPHATE <=> ADP + H+ + D-glycero-alpha-D-manno-Heptose 1,7-bisphosphate (rxn42946, EC 2.7.1.168)
Consumed in:
- H2O + D-glycero-alpha-D-manno-Heptose 1,7-bisphosphate <=> Phosphate + D-glycero-alpha-D-manno-Heptose 1-phosphate (rxn16613, EC 3.1.3.83)